Canto-Encalada2022-FBA of simultaneous degradation of ammonia and pollutants (BioModels BIOMD0000001061): Glyoxylate and dicarboxylate metabolism
Organism: Nitrosomonas europaea
12 reactions and 22 genes.
The model assigns no subsystems; reactions are grouped by the KEGG pathway of their KEGG reaction, so a group may be only a fragment of its pathway.

- L-Serine + 5,6,7,8-Tetrahydrofolate <-> Glycine + H2O + 5,10-Methylenetetrahydrofolate in the cytosol. Glycine hydroxymethyltransferase, reversible (EC 2.1.2.1), encoded by ALW85_RS07500. Rhea 15481, 15482; KEGG R00945; MetaNetX MNXR100142.
- Glycine + NAD+ + 5,6,7,8-Tetrahydrofolate -> CO2 + 5,10-Methylenetetrahydrofolate + NADH + Ammonium in the cytosol. Glycine Cleavage System (EC 1.4.4.2, 1.8.1.4, 2.1.2.10), encoded by ALW85_RS04040 or ALW85_RS11260 or ALW85_RS12095 or (ALW85_RS03200 and ALW85_RS03205) or ALW85_RS03210. Rhea 27758, 27759; KEGG R01221; MetaNetX MNXR100330.
- ATP + L-Glutamate + Ammonium -> ADP + L-Glutamine + H+ + Phosphate in the cytosol. Glutamine synthetase (EC 6.3.1.2), encoded by ALW85_RS02665. Rhea 16169, 16170; KEGG R00253; MetaNetX MNXR100024.
- L-Malate + NAD+ <-> H+ + NADH + Oxaloacetate in the cytosol. Malate dehydrogenase (EC 1.1.1.299, 1.1.1.37), encoded by ALW85_RS04035. Rhea 21432, 21433; KEGG R00342; MetaNetX MNXR101439.
- Acetyl-CoA + H2O + Oxaloacetate -> Citrate + CoA + H+ in the cytosol. Citrate synthase (EC 2.3.3.1, 2.3.3.16, 2.3.3.3), encoded by ALW85_RS12370. Rhea 16845, 16846; KEGG R00351; MetaNetX MNXR96920.
- 2-Hydroxy-3-oxopropanoate + H+ + NADH <-> (R)-Glycerate + NAD+ in the cytosol. Tartronate semialdehyde reductase (EC 1.1.1.60), encoded by ALW85_RS03535. Rhea 18845, 18846; KEGG R01745; MetaNetX MNXR100682.
- 2 Acetyl-CoA <-> CoA + Acetoacetyl-CoA in the cytosol. Acetyl-CoA C-acetyltransferase (EC 2.3.1.9), encoded by ALW85_RS11820 or ALW85_RS07980. Rhea 21036, 21037; KEGG R00238; MetaNetX MNXR95194.
- 2 Hydrogen peroxide -> O2 + 2 H2O in the cytosol. Catalase (EC 1.11.1.21, 1.11.1.6), encoded by ALW85_RS09820. Rhea 20309, 20310; KEGG R00009; MetaNetX MNXR96455.
- Glycolaldehyde + H2O + NAD+ -> 2 H+ + NADH + Glycolate in the cytosol. Glycolaldehyde dehydrogenase (EC 1.2.1.21), encoded by ALW85_RS10410. Rhea 20001, 20002; KEGG R01333; MetaNetX MNXR100060.
- O2 + Glycolate -> Hydrogen peroxide + Glyoxylate in the cytosol. Glycolate oxidase (EC 1.1.3.15), encoded by ALW85_RS03520 and ALW85_RS03530 and ALW85_RS03525 and ALW85_RS08710. Rhea 25311, 25312; KEGG R00475; MetaNetX MNXR100338.
- O2 + D-Ribulose 1,5-bisphosphate -> 3-Phospho-D-glycerate + 2 H+ + 2-Phosphoglycolate in the cytosol. Ribulose-bisphosphate carboxylase (EC 4.1.1.39), encoded by ALW85_RS09995 and ALW85_RS10000. Rhea 36631, 36632; KEGG R03140; MetaNetX MNXR103428.
- H2O + 2-Phosphoglycolate -> Phosphate + Glycolate in the cytosol. Phosphoglycolate phosphatase (EC 3.1.3.18), encoded by ALW85_RS11220. Rhea 14369, 14370; KEGG R01334; MetaNetX MNXR102543.

Genes: ALW85_RS12370, ALW85_RS07500, ALW85_RS02665, ALW85_RS04040, ALW85_RS11260, ALW85_RS12095, ALW85_RS03200, ALW85_RS03205, ALW85_RS03210, ALW85_RS04035, ALW85_RS03535, ALW85_RS11820, ALW85_RS07980, ALW85_RS09820, ALW85_RS10410, ALW85_RS09995, ALW85_RS10000, ALW85_RS11220, ALW85_RS03520, ALW85_RS03530, ALW85_RS03525, ALW85_RS08710